A compound

## Properties
* Formula: C16H20O6
* Exact mass: 308.1260
* Mol weight: 308.33

The compound described above: 14-Dihydroxycornestin
KEGG compound C08483
Also called: Cornexistin

## Cross-references
* CAS: 123068-35-9
* PubChem: 10676
* ChEBI: 756
* KNApSAcK: C00001306
* J-GLOBAL: J440.906J
